iE2348C_1286: Cysteine Metabolism
Organism: Escherichia coli O127:H6 str. E2348/69
14 reactions and 25 genes.

reaction | equation | compartment | EC | gene rule | PMID
Alanyl aminopeptidase (cys-gly) | Cys Gly + H2O => L-Cysteine + Glycine | cytosol | 3.4.11.2, 3.4.13.18, 3.4.11.23, 3.4.11.1, 3.4.13.- | E2348C_RS01220 or E2348C_RS04915 or E2348C_RS24675 or E2348C_RS15035 | -
Cysteine Desulfhydrase | L-Cysteine + H2O => Hydrogen sulfide + Ammonium + Pyruvate | cytosol | 4.4.1.28, 4.4.1.8, 4.4.1.1 | E2348C_RS21545 or E2348C_RS17690 | -
Cysteine synthase | O-Acetyl-L-serine + Hydrogen sulfide => Acetate + L-Cysteine + H+ | cytosol | 2.5.1.47, 2.5.1.65 | E2348C_RS13960 or E2348C_RS13990 | -
D-cysteine desulfhydrase | D-Cysteine + H2O => Hydrogen sulfide + Ammonium + Pyruvate | cytosol | 4.4.1.15 | E2348C_RS10910 | -
L-cysteine sulfinic acid desulfurase | 3-Sulfino-L-alanine + 2 H+ => L-Alanine + Sulfur dioxide | cytosol | 4.1.1.12, 4.4.1.1 | E2348C_RS16500 | -
3-mercaptopyruvate sulfurtransferase | Hydrogen cyanide + Mercaptopyruvate => H+ + Pyruvate + Thiocyanate | cytosol | 2.8.1.2 | E2348C_RS15025 | -
Sulfate adenyltransferase | ATP + GTP + H2O + Sulfate => Adenosine 5'-phosphosulfate + GDP + Phosphate + Diphosphate | cytosol | 2.7.7.4 | E2348C_RS16205 and E2348C_RS16210 | -
Adenylyl-sulfate kinase | Adenosine 5'-phosphosulfate + ATP => ADP + H+ + 3'-Phosphoadenylyl sulfate | cytosol | 2.7.1.25 | E2348C_RS16200 | -
Phosphoadenylyl-sulfate reductase (glutaredoxin) | Glutaredoxin (reduced) + 3'-Phosphoadenylyl sulfate => Glutaredoxin (oxidized) + 2 H+ + Adenosine 3',5'-bisphosphate + Sulfite | cytosol | 1.8.4.8 | (E2348C_RS16230 and E2348C_RS04500) or (E2348C_RS16230 and E2348C_RS06165) or (E2348C_RS16230 and E2348C_RS09305) or (E2348C_RS16230 and E2348C_RS20705) | -
3',5'-bisphosphate nucleotidase | H2O + Adenosine 3',5'-bisphosphate => AMP + Phosphate | cytosol | 3.1.3.7, 3.1.3.97 | E2348C_RS24465 | -
Sulfite reductase (NADPH2) | 5 H+ + 3 NADPH + Sulfite => 3 H2O + Hydrogen sulfide + 3 NADP+ | cytosol | 1.8.1.2 | E2348C_RS16235 and E2348C_RS16240 | -
Phosphoadenylyl-sulfate reductase (thioredoxin) | 3'-Phosphoadenylyl sulfate + Reduced thioredoxin => 2 H+ + Adenosine 3',5'-bisphosphate + Sulfite + Oxidized thioredoxin | cytosol | 1.8.4.8 | (E2348C_RS16230 and E2348C_RS15320) or (E2348C_RS16230 and E2348C_RS21890) | -
Serine O-acetyltransferase | Acetyl-CoA + L-Serine <=> O-Acetyl-L-serine + CoA | cytosol | 2.3.1.30 | E2348C_RS20690 | -
S-sulfo-L-cysteine sulfite lyase | 2 Reduced glutathione + S-Sulfo-L-cysteine => L-Cysteine + Oxidized glutathione + H+ + Sulfite | cytosol | - | - | -